MNXR135266: reaction in the MetaNetX namespace

Reaction: AH2 + all-trans-lycopene = all-trans-beta-carotene + A
Not balanced or not checked.

The same reaction in each source database:
- ModelSEED rxn06497: beta-Carotene + A = Lycopene + AH2
